tmc5 (ZFIN:ZDB-GENE-120411-6)
Organism: Danio rerio
Type: Gene Ontology causal activity model

Annotated activities:
- tmc5 acts causally upstream of or within cilium movement [mutant phenotype: PMID 25139857]
Other statements:
- tmc5 (located in cytoplasm) [direct assay: PMID 25139857]